# VDR
Type: protein
Organism: Homo sapiens
Identifier: P11473
Protein name: Vitamin D3 receptor

Curated causal relations that act on it:
- CSNK2A1 (Casein kinase II subunit alpha) up-regulates VDR by phosphorylation at Ser208 (SFSNLDLsEEDSDDP).
  Evidence (PMID 17368182; Homo sapiens): Casein kinase ii (ckii) phosphorylates vdr both in vitro and in vivo at serine 208 within the hinge domain. This phosphorylation does not affect the ability of vdr to bind dna, but increases its ability to transactivate target promoters
- ZEB2 (Zinc finger E-box-binding homeobox 2) increases the expression of VDR by transcriptional regulation.
  Evidence (PMID 11432806; Homo sapiens): ZEB, a Krüppel-type transcription factor known to repress the transcription of several genes, binds to two sites within the VDR promoter and activates the transcription of this receptor in a cell-specific manner. Transfection of ZEB into SW620 colon carcinoma cells results in an up-regulation of the expression of endogenous VDR, confirming the role of ZEB in the transcriptional activation of the VDR gene.
- CTBP1 (C-terminal-binding protein 1) represses the expression of VDR by transcriptional regulation (indirect).
  Evidence (PMID 18485278; Homo sapiens, breast cancer cell line): We have shown here that the transcriptional repressor protein SLUG inhibits the expression of VDR in human breast cancer cells.
- HDAC1 (Histone deacetylase 1) represses the expression of VDR by transcriptional regulation (indirect).
  Evidence (PMID 18485278; Homo sapiens, breast cancer cell line): We have shown here that the transcriptional repressor protein SLUG inhibits the expression of VDR in human breast cancer cells.
- SNAI2 (Zinc finger protein SNAI2) represses the expression of VDR by transcriptional regulation (indirect).
  Evidence (PMID 18485278; Homo sapiens, breast cancer cell line): We have shown here that the transcriptional repressor protein SLUG inhibits the expression of VDR in human breast cancer cells.